Iron Metabolism in Pancreatic Beta-Cell Function and Dysfunction
Iron Metabolism in Pancreatic Beta-Cell Function and Dysfunction. Algerta Marku, et al. Cells. 2021 Nov;10(11):2841. PMC8616520, F2

Iron is relevant for beta-cell function and preservation. Beta-cell iron homeostasis is under the control of the iron regulatory proteins (IRPs). Fe-S-cluster proteins are necessary for the correct processing and synthesis of insulin. The Fe-S cluster enzyme CDKAL1 is responsible for the adenosine methylthiolation in the tRNA for lysine, a modification required for the pro-insulin translational fidelity in pancreatic beta-cells. CDKAL1 is under the control of IRP2 (1). Iron is also essential for the metabolic coupling of insulin release: obligatory steps of the tricarboxylic acid (TCA) cycle are mediated by iron-dependent enzymes, and Fe-S cluster proteins are part of the respiratory chain complexes, allowing the synthesis of ATP (2). As a co-factor of the prolyl and asparaginyl hydroxylase (PHD), iron controls the degradation of hypoxia-inducible factor HIF-1α factor, influencing beta-cell response to hypoxia (3). Iron is also necessary to control inflammation, as PHD hydroxylates and inactivates the inhibitor of κB kinase (IKKb), an important upstream regulator of nuclear factor (NF)-kB (NF-kB) pathway, the major pro-inflammatory pathway in beta-cells (4).
